Protein: PEX22
Species: Saccharomyces cerevisiae S288C
Database: Gene Ontology annotations (SGD)
Regulator gene: S000000051, ubiquitin-protein transferase activating protein PEX22

Activated targets (1):
- PEX4 (S000003365), E2 ubiquitin-protein ligase peroxin 4: target of ubiquitin-protein transferase activator activity, direct assay, PMID 22085930
